Compound: Dibromoacetonitrile
KEGG compound C19396

Properties
Formula: C2HBr2N
Exact mass: 196.8476
Mol weight: 198.844

Cross-references
CAS: 3252-43-5
PubChem: 124490068
ChEBI: 82445
